Neuralgia, Atypical
Organism: Homo sapiens
Source: DisGeNet, disease

Members (15):
- AGER, CACNA2D1, CXCR4, CYP17A1, GAL, GFRA1, GRM5, HMGB1, HTR2C, NTRK1, OPRM1, SCN10A, SCN9A, TAC1, TNF